Glycolysis/Gluconeogenesis in an organism that the file does not name
Subsystem of OptFlux repository model iJK849, a genome-scale metabolic model of an organism that the file does not name. It holds 4 reactions.

reaction | equation | compartment | EC | gene rule | PMID
PGM_P | g1p <-> g6p | compartment p | - | - | -
phosphoglycerate mutase | gly3p <-> gly2p | compartment p | - | - | -
phosphopyruvate hydratase (enolase) | gly2p <-> pep + H2O | compartment p | - | - | -
phosphopyruvate hydratase (enolase) | gly2p <-> pep + H2O | mitochondrion | - | - | -